The Membrane-anchored Lipid-binding Protein (LAM) Family (TC 9.B.198)

Transporter Classification Database family. Class 9: Incompletely Characterized Transport Systems; subclass 9.B: Putative transport proteins.

Membrane contact sites are structures where two organelles come close together to regulate flow of material and information between them. One type of inter-organelle communication is lipid exchange, which must occur for membrane maintenance and in response to environmental and cellular stimuli. Soluble lipid transfer proteins have been extensively studied, but additional families of transfer proteins have been identified that are anchored into membranes by transmembrane helices. If such proteins target membrane contact sites, they may function in organellar lipid transfer. The eukaryotic family of so-called Lipid transfer proteins Anchored at Membrane contact sites (LAMs) all contain both a sterol-specific lipid transfer domain in the StARkin superfamily (related to StART/Bet_v1), and one or more transmembrane helices, anchoring them in the endoplasmic reticulum (ER). They target a variety of membrane contact sites, including contacts between organelles. Lam1-4p target punctate ER-plasma membrane contacts, while Lam5p and Lam6p target multiple contacts including vacuolar ER contacts. These developments confirm previous observations on tubular lipid-binding proteins (TULIPs) that establish the importance of membrane anchored proteins for lipid traffic (Wong and Levine 2016). However, it is not known if LAMs are transporters, or are regulators that affect traffic indirectly .